Compound: N6-Acetyl-L-lysine
KEGG compound C02727

## Properties
- Formula: C8H16N2O3
- Exact mass: 188.1161
- Mol weight: 188.22

## Reactions
- L-Lysine + Acetyl-CoA <=> N6-Acetyl-L-lysine + CoA (R00454, EC 2.3.1.306)
- N6-Acetyl-L-lysine + H2O <=> Acetate + L-Lysine (R00458, EC 3.5.1.17)
- Acetyl phosphate + L-Lysine <=> Orthophosphate + N6-Acetyl-L-lysine (R01620, EC 2.3.1.32)
- N6-Acetyl-L-lysine + 2-Oxoglutarate <=> 6-Acetamido-2-oxohexanoate + L-Glutamate (R04029, EC 2.6.1.65)

## Pathways
- Lysine degradation (map00310)
- Metabolic pathways (map01100)

## Cross-references
- CAS: 692-04-6
- PubChem: 5689
- ChEBI: 17752
- PDB-CCD: ALY[PDBj]
- J-GLOBAL: J206.006J
